One subsystem of Torres2019 - Contextualized P. pastoris GSMM under glucose growth and various oxygenation levels (BioModels MODEL1910040001), a genome-scale metabolic model of Komagataella pastoris: 6 reactions and 4 genes.

1. L-sorbitol dehydrogenase (L-sorbose-producing), EC 1.1.1.14
   NAD+ + L-Sorbitol → H+ + NADH + L-Sorbose  (cytosol)
   Genes: COBRAProtein105

2. D-sorbitol reductase, EC 1.1.1.21
   H+ + D-Glucose + NADPH → NADP + D-Sorbitol  (cytosol)
   Genes: COBRAProtein106

3. D-sorbitol dehydrogenase (D-fructose producing), EC 1.1.1.14
   NAD+ + D-Sorbitol → H+ + NADH + D-Fructose  (cytosol)
   Genes: COBRAProtein105

4. hydroxyacylglutathione hydrolase, mitochondrial, EC 3.1.2.6
   H2O + (R)-S-Lactoylglutathione → H+ + Reduced glutathione + D-Lactate  (mitochondria)
   Genes: COBRAProtein195

5. (R,R)-butanediol dehydrogenase, EC 1.1.1.4
   NAD+ + BDOH ⇌ H+ + NADH + (R)-Acetoin  (cytosol)
   Genes: COBRAProtein105

6. Acetaldehyde condensation
   2 Acetaldehyde → (R)-Acetoin  (cytosol)
   Genes: COBRAProtein213

Subsystem: Alternate Carbon Metabolism